Equation: D-glutamate = 5-oxo-D-proline + H2O
Left side:
- D-glutamate [D-glutamate(1−)]: CHEBI:29986; formula C5H8NO4, charge -1; SMILES [NH3+][C@H](CCC(=O)[O-])C(=O)[O-]
Right side:
- 5-oxo-D-proline [5-oxo-D-prolinate]: CHEBI:57948; formula C5H6NO3, charge -1; SMILES O=C1CC[C@H](C(=O)[O-])N1
- H2O [water]: CHEBI:15377; formula H2O, charge 0; SMILES O
Reaction SMILES (left to right): [NH3+][C@H](CCC(=O)[O-])C(=O)[O-]>>O=C1CC[C@H](C(=O)[O-])N1.[H]O[H]
Status: approved, chemically balanced.

Enzymes curated in Swiss-Prot (2 proteins, 2 organisms):
- Mus musculus (Mouse): Dglucy (Q8BH86; experimental; PMID:28266638)
- Homo sapiens (Human): DGLUCY (Q7Z3D6; by similarity)

Literature: PMID:28266638, PMID:14087295

Enzyme classification: EC 4.2.1.48, D-glutamate cyclase
Gene Ontology function: GO:0047820 D-glutamate cyclase activity
Cross-references: MetaCyc D-GLUTAMATE-CYCLASE-RXN; KEGG R01583
Rhea entry RHEA:22360.
